PIGQ (phosphatidylinositol glycan anchor biosynthesis, class Q)
Signalling relations curated in SPIKE. Organism: Homo sapiens.

Interacts with: SMAD1 (IP) [PMID 15231748, 16189514]; PIGA (IP) [PMID 16189514]; PIGC (IP) [PMID 16189514]; PIGH (IP) [PMID 16189514]